cholesterol oxidase
Rhea reaction RHEA:32183

Enzyme classification: EC 1.1.3.6, cholesterol oxidase
Equation: cholesterol + O2 = cholest-5-en-3-one + H2O2
Left side:
- cholesterol: CHEBI:16113; formula C27H46O, charge 0; SMILES CC(C)CCC[C@@H](C)[C@H]1CC[C@H]2[C@@H]3CC=C4C[C@@H](O)CC[C@]4(C)[C@H]3CC[C@]12C
- O2 [dioxygen]: CHEBI:15379; formula O2, charge 0; SMILES O=O
Right side:
- cholest-5-en-3-one: CHEBI:63906; formula C27H44O, charge 0; SMILES CC(C)CCC[C@@H](C)[C@H]1CC[C@H]2[C@@H]3CC=C4CC(=O)CC[C@]4(C)[C@H]3CC[C@]12C
- H2O2 [hydrogen peroxide]: CHEBI:16240; formula H2O2, charge 0; SMILES OO
Reaction SMILES (left to right): [H][C@@]12C/C=C3/C[C@@H](O)CC[C@]3(C)[C@@]1([H])CC[C@@]1(C)[C@@]2([H])CC[C@]1([H])[C@H](C)CCCC(C)C.O=O>>[H][C@@]12CC=C3CC(=O)CC[C@]3(C)[C@@]1([H])CC[C@@]1(C)[C@@]2([H])CC[C@]1([H])[C@H](C)CCCC(C)C.[H]OO[H]
Status: approved, chemically balanced.
Gene Ontology function: GO:0016995 cholesterol oxidase activity
Cross-references: MetaCyc RXN-12778

Enzymes curated in Swiss-Prot (5 proteins, 5 organisms):
- Streptomyces sp. (strain SA-COO): choA, Cholesterol oxidase (P12676; physiological direction left-to-right; experimental; PMID:9922167)
- Acinetobacter baumannii: choxAB, Cholesterol oxidase (A0A4D6G3C8; curator inference; PMID:34272838)
- Brevibacterium sterolicum: choB, Cholesterol oxidase (P22637; physiological direction left-to-right; curator inference; PMID:9535702)
- Mycobacterium tuberculosis (strain ATCC 25618 / H37Rv): choD, Cholesterol oxidase (P9WMV9; physiological direction left-to-right; curator inference; PMID:17651430)
- Mycobacterium tuberculosis (strain CDC 1551 / Oshkosh): choD, Cholesterol oxidase (P9WMV8; physiological direction left-to-right; by similarity)

Literature: PMID:17651430, PMID:19843169, PMID:25573142, PMID:10194345, PMID:20213543
